OLE and RUT preventing 6-OHDA-induced ER-stress in PC12 cells
Oleuropein and rutin protect against 6-OHDA-induced neurotoxicity in PC12 cells through modulation of mitochondrial function and unfolded protein response. Zubeyir Elmazoglu, et al. Interdiscip Toxicol. 2017 Dec;10(4):129-141. PMC6102676, F6

Mechanistic insight of OLE and RUT in preventing 6-OHDA-induced ER-stress in PC12 cells. 6-OHDA induces both mitochondrial dysfunction and ER-stress, leading to over-production of ROS and unfolded protein response (UPR). OLE and RUT attenuate 6-OHDA induced adaptive response to survival via directly regulating mitochondrial functions, promoting IRE1α signaling pathway (ATF-4), reducing ER protein overload (via PERK, BIP, PDI downregulation); rather than apoptosis (CHOP, ROS overproduction). OLE and RUT can also enhance stress related pathways under serum deprivation concomitantly with 6-OHDA exposure, however cell viability and healthy-apoptotic cells ratio remain elevated. Red arrows: 8 h 100 μM 6-OHDA alone treatment; green arrows: 6 h OLE or RUT pre-treatment, followed by 8 h 100 μM 6-OHDA treatment. 6-OHDA: 6-hydroxydopamine; OLE: Oleuropein; RUT: Rutin; UPR: Unfolded protein response; PERK: Protein kinase R (PKR)-like endoplasmic reticulum kinase; IRE1α: Inositol-requiring enzyme 1α; XBP1: X-Box binding protein 1; XBP1s: X-Box binding protein 1 splice variant; BIP: Binding immunoglobulin protein; PDI: Protein disulfide-isomerase, SAPK/JNK: Stress-activated protein kinase/Jun-amino-terminal kinase; ATF-4: Activating transcription factor 4 CHOP: C/EBP-homologous protein; ΔΨm: Mitochondrial membrane potential; ROS: Reactive oxygen species.
